Type: chemical
Organism: Homo sapiens

Targets:
- [this chemical] up-regulates the activity of NR3C1 by chemical activation. PMID 21182429

Regulator: Difluprednate
Identifier: CHEBI:31485